# The Endomembrane Morphogenesis TMEM170A (TMEM170A) Family (TC 8.A.70)

Transporter Classification Database family. Class 8: Accessory Factors Involved in Transport; subclass 8.A: Auxiliary transport proteins.

The TMEM170A protein plays a role in endoplasmic reticulum (ER) and nuclear envelope (NE) morphogenesis (Christodoulou et al. 2016). TMEM170A localizes in ER and NE membranes. Silencing or overexpressing TMEM170A alters ER shape and morphology. Ultrastructural analysis revealed that down-regulation of TMEM170A specifically induced tubular ER formation, while overexpression of TMEM170A induced ER sheet formation. Additionally, down-regulation of TMEM170A altered nuclear shape and size, decreased the density of nuclear pore complexes (NPCs) in the NE and caused either a reduction in inner nuclear membrane (INM) proteins or their relocalization to the ER. TMEM170A interacts with RTN4, a member of the reticulon family; simultaneous co-silencing of TMEM170A and RTN4 rescued ER, NPC and NE-related phenotypes, implying that these two proteins have antagonistic effects on ER membrane organization, NE and NPC formation.